methional
Homo sapiens, Comparative Toxicogenomics Database, MeSH C008390

Interactions in context:
- methional inhibits the reaction [[CYP2D6 protein co-treated with Copper] results in increased activity of Eugenol] (PMID 15576237)
